The Role of Wnt and R-spondin in the Stomach During Health and Disease
The Role of Wnt and R-spondin in the Stomach During Health and Disease. Anne-Sophie Fischer, et al. Biomedicines. 2019 Jun;7(2):44. PMC6631168, F1

The Wnt and R-spondin signaling pathway: In the absence of R-spondin (-Rspo), the membrane ubiquitinase zinc and ring finger 3/ ring finger 43 (ZNRF3/RNF43) associates with the Wnt receptor complex Frizzled/ Low-density lipoprotein receptor-related protein 5/6 (Fzd/LRP5/6), inducing its internalization and preventing its Wnt dependent phosphorylation, thereby inhibiting the downstream Wnt signaling cascade. In the presence of R-spondin (+Rspo), the ubiquitinase ZNRF3/RNF43 is internalized, enabling Wnt dependent phosphorylation of LRP5/6 and Dishevelled (DVL) as well as inhibition of glycogen synthase kinase-3 beta (GSK3beta). This then leads to the stabilization of the transcription factor beta-catenin (β-cat), its translocation in the nucleus and the subsequent expression of Wnt target genes.

Possible Homo sapiens genes, matched automatically to the figure's text: LRP6, LRP5, ZNRF3, RNF43, LGR6, LGR5, LGR4, GSK3B, APC, SOX2, SOX9
Possible Mus musculus genes, matched automatically to the figure's text: Lrp6, Lrp5, Znrf3, Rnf43, Lgr6, Lgr5, Lgr4, Gsk3b, Apc, Axin2, Sox2, Sox9
